rdh5, retinol dehydrogenase 5 (11-cis/9-cis) (Danio rerio)

Lipid-related gene in the LIPID MAPS Proteome Database (LMP012022). Gene ID 556528. UniProt Q4V8Y1.

Synonyms: im:6901729; si:dkey-102c8.5
GO function: oxidoreductase activity (IEA)
Domains: Glucose/ribitol dehydrogenase; NAD(P)-binding domain; Short-chain dehydrogenase/reductase SDR; Short-chain dehydrogenase/reductase, conserved site